Pathway: protoporphyrin-IX biosynthesis
Organism: Paraburkholderia phymatum (strain DSM 17167 / CIP 108236 / LMG 21445 / STM815) (Burkholderia phymatum)

Class: Porphyrin-containing compound metabolism

Sub-pathway: 5-aminolevulinate from L-glutamyl-tRNA(Glu)
Step 1 of 2: Glutamyl-tRNA reductase, gene hemA (Bphy_2720), UniProt B2JHK7, EC 1.2.1.70
  (S)-4-amino-5-oxopentanoate + tRNA(Glu) + NADP(+) = L-glutamyl-tRNA(Glu) + NADPH + H(+) [RHEA:12344]
  Evidence for the pathway: by sequence model
Step 2 of 2: Glutamate-1-semialdehyde 2,1-aminomutase, gene hemL (Bphy_0622), UniProt B2JED5, EC 5.4.3.8
  (S)-4-amino-5-oxopentanoate = 5-aminolevulinate [RHEA:14265]
  Cofactors: pyridoxal 5'-phosphate
  Location: Cytoplasm
  Evidence for the pathway: by sequence model

Sub-pathway: coproporphyrinogen-III from 5-aminolevulinate
Step 2 of 4: Porphobilinogen deaminase, gene hemC (Bphy_2179), UniProt B2JEN9, EC 2.5.1.61
  4 porphobilinogen + H2O = hydroxymethylbilane + 4 NH4(+) [RHEA:13185]
  Cofactors: dipyrromethane
  Evidence for the pathway: by sequence model
